Participants:
- a beta-D-galactosyl-(1<->1')-N-acylsphing-4-enine [N-acyl-β-D-galactosylsphingosine]: CHEBI:18390; formula C25H46NO8R, charge 0; SMILES *C(=O)N[C@@H](CO[C@@H]1O[C@H](CO)[C@H](O)[C@H](O)[C@H]1O)[C@H](O)/C=C/CCCCCCCCCCCCC
- UDP-alpha-D-galactose [UDP-α-D-galactose(2−)]: CHEBI:66914; formula C15H22N2O17P2, charge -2; SMILES O=c1ccn([C@@H]2O[C@H](COP(=O)([O-])OP(=O)([O-])O[C@H]3O[C@H](CO)[C@H](O)[C@H](O)[C@H]3O)[C@@H](O)[C@H]2O)c(=O)[nH]1
- alpha-D-Gal-(1->4)-beta-D-Gal-(1<->1')-Cer(d18:1(4E)) [α-D-galactosyl-(1→4)-β-D-galactosyl-(1↔1')-ceramide(d18:1(4E))]: CHEBI:143595; formula C31H56NO13R, charge 0; SMILES [1*]C(=O)N[C@@H](CO[C@@H]1O[C@H](CO)[C@H](O[C@H]2O[C@H](CO)[C@H](O)[C@H](O)[C@H]2O)[C@H](O)[C@H]1O)[C@H](O)/C=C/CCCCCCCCCCCCC
- UDP [UDP(3−)]: CHEBI:58223; formula C9H11N2O12P2, charge -3; SMILES O=c1ccn([C@@H]2O[C@H](COP(=O)([O-])OP(=O)([O-])[O-])[C@@H](O)[C@H]2O)c(=O)[nH]1
- H(+) [hydron]: CHEBI:15378; formula H, charge 1; SMILES [H+]
Reaction SMILES (left to right): *C(=O)N[C@@H](CO[C@@H]1O[C@H](CO)[C@H](O)[C@H](O)[C@H]1O)[C@H](O)/C=C/CCCCCCCCCCCCC.O=C1C=CN([C@@H]2O[C@H](COP(=O)([O-])OP(=O)([O-])O[C@H]3O[C@H](CO)[C@H](O)[C@H](O)[C@H]3O)[C@@H](O)[C@H]2O)C(=O)N1>>[1*]C(=O)N[C@@H](CO[C@@H]1O[C@H](CO)[C@H](O[C@H]2O[C@H](CO)[C@H](O)[C@H](O)[C@H]2O)[C@H](O)[C@H]1O)[C@H](O)/C=C/CCCCCCCCCCCCC.O=C1C=CN([C@@H]2O[C@H](COP(=O)([O-])OP(=O)([O-])[O-])[C@@H](O)[C@H]2O)C(=O)N1.[H+]
Status: approved, chemically balanced.

Enzymes curated in Swiss-Prot (5 proteins, 5 organisms):
- Gorilla gorilla gorilla (Western lowland gorilla): A4GALT, Lactosylceramide 4-alpha-galactosyltransferase (Q9N290; physiological direction left-to-right; by similarity)
- Homo sapiens (Human): A4GALT, Lactosylceramide 4-alpha-galactosyltransferase (Q9NPC4; physiological direction left-to-right; curator inference; PMID:10748143)
- Mus musculus (Mouse): A4galt, Lactosylceramide 4-alpha-galactosyltransferase (Q67BJ4; physiological direction left-to-right; by similarity)
- Pan troglodytes (Chimpanzee): A4GALT, Lactosylceramide 4-alpha-galactosyltransferase (Q9N291; physiological direction left-to-right; by similarity)
- Rattus norvegicus (Rat): A4galt, Lactosylceramide 4-alpha-galactosyltransferase (Q9JI93; physiological direction left-to-right; by similarity)

These participants make up RHEA:60060: a beta-D-galactosyl-(1<->1')-N-acylsphing-4-enine + UDP-alpha-D-galactose = alpha-D-Gal-(1->4)-beta-D-Gal-(1<->1')-Cer(d18:1(4E)) + UDP + H(+)
Cross-references: KEGG R04016; KEGG R06234
Specific form of: a beta-D-Gal-(1<->1')-ceramide + UDP-alpha-D-galactose = alpha-D-Gal-(1->4)-beta-D-Gal-(1<->1')-Cer + UDP + H(+) (RHEA:60044)
